Teicoplanin biosynthetic gene cluster (DoBISCUIT) (part 2 of 4)

strain ATCC 31121 (=NBRC 13999)

- tcp13 (Teicp2_00220, AJ605139 47911-48120, +): putative MbtH-like protein. 1.4 Other
  note: homolog of tcp17
  PMID 14702401: Organization of the teicoplanin gene cluster in Actinoplanes teichomyceticus. (Microbiology. , 2004) Curator's comment: ATCC 31121株teicoplanin生合成gene clusterの同定論文。 tcp ORF13: Unknown 配列解析のみ。ORF13とORF17はほとんど配列が同じであり、一方のduplicationから生じたと示唆される。 Related Reference ACC Q6ZZJ2 NITE Teicp_00160 PmId PMID 15113000: Biosynthetic gene cluster of the glycopeptide antibiotic teicoplanin: characterization of two glycosyltransferases and the key acyltransferase. (Chem Biol. , 2004) Curator's comment: ATCC 31121株でのtcp ORF13とはN末1AAの違いのみ。 --- DSM 43866株teicoplanin生合成gene clusterの同定論文。 tei orf1*: Unknown 配列解析のみ。多くのNRPS gene clusterにおいて、NRPSの末端TE domainのすぐ後ろにみられる機能不明遺伝子。 ACC Q939Y8 NITE Balhi_00100 PmId PMID 11932455: Nonribosomal biosynthesis of vancomycin-type antibiotics: a heptapeptide backbone and eight peptide synthetase modules. (Microbiology. , 2002) PMID 16907743: The small MbtH-like protein encoded by an internal gene of the balhimycin biosynthetic gene cluster is not required for glycopeptide production. (FEMS Microbiol Lett. , 2006) PMID 21826462: Function of MbtH homologs in nonribosomal peptide biosynthesis and applications in secondary metabolite discovery. (J Ind Microbiol Biotechnol. , 2011) Curator's comment: BLAST id79% Amycolatopsis balhimycina Putative uncharacterized protein orf1に相当するentry. --- [PMID: 11932455](2002) balhimycin生合成gene clusterにおけるbpsA, bpsB, bpsC, bpsD, orf1の同定。 orf1については配列解析のみ。orf1とそれに似たタンパクをコードする遺伝子はNRPSをコードするclusterにあり、bpsC/orf1は翻訳共役される。よって
- tcp14 (Teicp2_00230, AJ605139 48426-49247, +): deacetylase. N-acyl-glucosamine moiety; 3.4 other modification
  note: similar to hypothetical proteins from the chlroroeremomycin, balhimycin and A40926 gene clusters
  PMID 14702401: Organization of the teicoplanin gene cluster in Actinoplanes teichomyceticus. (Microbiology. , 2004) PMID 18482700: The role of cep15 in the biosynthesis of chloroeremomycin: reactivation of an ancestral catalytic function. (Chem Biol. , 2008) PMID 18559264: Crystal structures of lipoglycopeptide antibiotic deacetylases: implications for the biosynthesis of A40926 and teicoplanin. (Chem Biol. , 2008) Curator's comment: [PMID: 14702401](2004) ATCC 31121株teicoplanin生合成gene clusterの同定論文。 tcp ORF14: Unknown ORF14は他のグリコペプチドclusters(bal, cep, dbv)に一致するものがある。配列解析のみ。 --- [PMID: 18482700](2008) A. teichomyceticus ATCC 31121使用。しかしorf2*/Orf2*として挙げられているNCBI accession numberはAJ632270関連。クローニングと発現は、PMID: 17009278を参照している。 コメントはATCC 31121株tei orf2*(Teicp_00170)を参照。 --- [PMID: 18559264](2008) 使用株はATCCから購入したとの記載あり。 コメントはATCC 31121株tei orf2*(Teicp_00170)を参照。 Related Reference ACC Q6ZZJ1 NITE Teicp_00170 PmId PMID 15113000: Biosynthetic gene cluster of the glycopeptide antibiotic teicoplanin: characterization of two glycosyltransferases and the key acyltransferase. (Chem Biol. , 2004) PMID 17044690: Glycopeptide biosynthesis: Dbv21/Orf2 from dbv/tcp gene clusters are N-Ac-Glm teicoplanin pseudoaglycone deacetylases and Orf15 from cep gene cluster is a Glc-1-P thymidyltransferase. (J Am Chem Soc. , 2006) PMID 17009278: Identification of a deacetylase involved in the maturation of teicoplanin. (Chembiochem. , 2006) PMID 18482700: The role of cep15 in the biosynthesis of chloroeremomy
- tcp15 (Teicp2_00240, AJ605139 49293-51074, +): putative mannosyltransferase. Dpg7; 2.3 modification addition of sugar moiety; EC 2.4.1.-
  PMID 14702401: Organization of the teicoplanin gene cluster in Actinoplanes teichomyceticus. (Microbiology. , 2004) Curator's comment: ATCC 31121株teicoplanin生合成gene clusterの同定論文。 tcp ORF15: Mannosyltransferase dbv clusterでの提唱に基づき、機能割り当てしている。配列解析のみ。 Related Reference ACC Q6ZZJ0 NITE Teicp_00180 PmId PMID 15113000: Biosynthetic gene cluster of the glycopeptide antibiotic teicoplanin: characterization of two glycosyltransferases and the key acyltransferase. (Chem Biol. , 2004) Curator's comment: ATCC 31121株でのtcp ORF15とAA配列完全一致。 UniProt同一entry. --- DSM 43866株teicoplanin生合成gene clusterの同定論文。 tei orf3*: Mannossyltransferase 配列解析のみ。dbv clusterのorf20を参考にして機能割り当てをしている。 ACC Q7WZ71 NITE A4092_00260 PmId PMID 12837387: The gene cluster for the biosynthesis of the glycopeptide antibiotic A40926 by nonomuraea species. (Chem Biol. , 2003) Curator's comment: BLAST id62%, AA300-400にかけて大きなgapあり。 Nonomuraea sp. ATCC 39727_dbv20 Putative mannosyltransferase Nonomuraea species ATCC39727由来A40926生合成gene clusterの同定論文。 dbv ORF20: mannosyltransferase 配列解析のみだが、ramoplanin gene clusterのORF19(ram19)、S. coelicolor homologとのalignmentから、protein mannosyltransferases familyに特有のmotifsを同定している。 PmId Curator's comment: Actinoplanes sp. ATCC 33076由来ramoplanin生合成gene clusterにあるram29によってコードされるputative mannosyltransferaseの機能決定論文あり。 [PMID: 23892980](2013) ramoplaninはdi-mannose部分のあるリポペプチド抗生物質である。ramo-orf29の不活化mutantでは、ramoplanin非産生だが、ramoplanin aglyconeを産生する。 [PMID: 25878261](2015) ram29をdi-mannose部分を持たないenduracidin産生St
- tcp16 (Teicp2_00250, AJ605139 51368-53314, +): putative ABC transporter ATP-binding/permease protein. 4.3 transport
  PMID 11386360: Teicoplanin biosynthesis genes in Actinoplanes teichomyceticus. (Antonie Van Leeuwenhoek. , 2000) PMID 14702401: Organization of the teicoplanin gene cluster in Actinoplanes teichomyceticus. (Microbiology. , 2004) Curator's comment: ATCC 31121株teicoplanin生合成gene clusterの同定論文。 tcp ORF16: ABC transporter 配列解析のみ。ORF34と共に排出機能に関与するとされている。 Related Reference ACC Q6ZZI9 NITE Teicp_00190 PmId PMID 15113000: Biosynthetic gene cluster of the glycopeptide antibiotic teicoplanin: characterization of two glycosyltransferases and the key acyltransferase. (Chem Biol. , 2004) Curator's comment: ATCC 31121株でのtcp ORF16とAA配列完全一致。 UniProt同一entry. --- DSM 43866株teicoplanin生合成gene clusterの同定論文。 tei orf4*: ABC transporter 配列解析のみ。細胞からのteicoplanin排出を担うと考えられている。 ACC Q799B1 NITE Balhi_00060 PmId PMID 17693715: The border sequence of the balhimycin biosynthesis gene cluster from Amycolatopsis balhimycina contains bbr, encoding a StrR-like pathway-specific regulator. (J Mol Microbiol Biotechnol. , 2007) PMID 17823795: The ABC transporter Tba of Amycolatopsis balhimycina is required for efficient export of the glycopeptide antibiotic balhimycin. (Appl Microbiol Biotechnol. , 2007) Curator's comment: BLAST id80% Amycolatopsis balhimycina_abc Putative ABC transporter ATP-binding protein --- [PMID: 17693715](2007) グリコペプチド系抗生物質balhimycinの生合成gene clusterの追加報告。 新たにVanS, VanR, VanY, Bbr, Pdh, Tba, Dahpを同定している。 Tba(651aa) : ABC transporter ATP-binding protein Tbaのpromoter領域にregulator Bbrが結合することが確認され
- tcp17 (Teicp2_00260, AJ605139 53401-53610, +): putative MbtH-like protein. 1.4 Other
  note: homolog of tcp13
  PMID 11386360: Teicoplanin biosynthesis genes in Actinoplanes teichomyceticus. (Antonie Van Leeuwenhoek. , 2000) PMID 14702401: Organization of the teicoplanin gene cluster in Actinoplanes teichomyceticus. (Microbiology. , 2004) Curator's comment: ATCC 31121株teicoplanin生合成gene clusterの同定論文。 tcp ORF17: Unknown (related to tcp ORF13) 配列解析のみ。ORF13とORF17はほとんど配列が同じであり、一方のduplicationから生じたと示唆される。 Related Reference ACC Q939Y8 NITE Balhi_00100 PmId PMID 11932455: Nonribosomal biosynthesis of vancomycin-type antibiotics: a heptapeptide backbone and eight peptide synthetase modules. (Microbiology. , 2002) PMID 16907743: The small MbtH-like protein encoded by an internal gene of the balhimycin biosynthetic gene cluster is not required for glycopeptide production. (FEMS Microbiol Lett. , 2006) PMID 21826462: Function of MbtH homologs in nonribosomal peptide biosynthesis and applications in secondary metabolite discovery. (J Ind Microbiol Biotechnol. , 2011) Curator's comment: BLAST id77% Amycolatopsis balhimycina Putative uncharacterized protein orf1に相当するentry. --- [PMID: 11932455](2002) balhimycin生合成gene clusterにおけるbpsA, bpsB, bpsC, bpsD, orf1の同定。 orf1については配列解析のみ。orf1とそれに似たタンパクをコードする遺伝子はNRPSをコードするclusterにあり、bpsC/orf1は翻訳共役される。よって非リボソーム生合成での関与が示唆される。 Orf1(69aa)とchloroeremomycin cluster Orf6(56aa)は高い相同性があるが長さが異なる。しかしOrf6は上流の次のスタートコドンに変更すれば同じ長さになり、上流のCepCと翻訳共役する。 --- [PMID: 16907743](2006) orf1は、ほとんどすべてのNRPS生合成gene clustersにおいて同定されるmbtH-like geneである。すべてのグリコペプチド生合成gene clustersにおいて、orf1-like 
- tcp18 oxyA (Teicp2_00270, AJ605139 53721-54896, +): cytochrome P450. 3rd cross-linking D-O-E ring; 3.3 modification reduction
  PMID 11386360: Teicoplanin biosynthesis genes in Actinoplanes teichomyceticus. (Antonie Van Leeuwenhoek. , 2000) PMID 14702401: Organization of the teicoplanin gene cluster in Actinoplanes teichomyceticus. (Microbiology. , 2004) PMID 25686610: X-domain of peptide synthetases recruits oxygenases crucial for glycopeptide biosynthesis. (Nature. , 2015) PMID 26549530: Sequential In Vitro Cyclization by Cytochrome P450 Enzymes of Glycopeptide Antibiotic Precursors Bearing the X-Domain from Nonribosomal Peptide Biosynthesis. (Angew Chem Int Ed Engl. , 2015) PMID 27213615: Regulation of the P450 Oxygenation Cascade Involved in Glycopeptide Antibiotic Biosynthesis. (J Am Chem Soc. , 2016) Curator's comment: [PMID: 11386360, 14702401] ATCC 31121株teicoplanin生合成gene clusterの同定論文。 tcp ORF18: OxyA, cross-linking aa 2-4 balhimycin生合成cluster gene(OxyA)と高い相同性があることから、AA2-4間の架橋形成が割り当てられている。 --- [PMID: 25686610](2015) SUPPLEMENTARY INFORMATION内のリストでATCC 31121株由来UniProt entryの記載があるが、同グループの他論文(PMID: 20974107, 25358800, 25586301)ではDSM43866株を使用してATCC 31121株由来のgene nameを採用している混乱があるため、同様の可能性あり。 X-domainの結晶構造解析や相互作用の実験から、X-domainがcytochrome P450(oxy genesでコードされる)による架橋形成に関与することがわかった。OxyA-CはX-domainと相互作用するが、OxyEはしない。OxyAとOxyBによる架橋形成には、X-domainを含む基質を必要とする。 --- [PMID: 26549530](2015) abstract + supporting information PMID: 25686610の続報。同様にsupporting informationでATCC 31121株由来entriesが採用されている。 Related Reference ACC Q6ZZI8 NITE Teicp_00200 PmId PMID 15113000: Biosynthetic gene cluster of the glycopeptide antib
- tcp19 oxyE (Teicp2_00280, AJ605139 54919-56073, +): cytochrome P450. 2nd cross-linking F-O-G ring; 3.3 modification reduction
  PMID 11386360: Teicoplanin biosynthesis genes in Actinoplanes teichomyceticus. (Antonie Van Leeuwenhoek. , 2000) PMID 14702401: Organization of the teicoplanin gene cluster in Actinoplanes teichomyceticus. (Microbiology. , 2004) PMID 25686610: X-domain of peptide synthetases recruits oxygenases crucial for glycopeptide biosynthesis. (Nature. , 2015) Curator's comment: [PMID: 11386360, 14702401] ATCC 31121株teicoplanin生合成gene clusterの同定論文。 tcp ORF19: Oxy, cross-linking aa 1-3 配列比較においてbalhimycin clusterに対応物はないが、sta and dbv clustersにはあるORF19は、AA1-3の架橋に関与するはずである。 --- [PMID: 25686610](2015) SUPPLEMENTARY INFORMATION内のリストでATCC 31121株由来UniProt entryの記載があるが、同グループの他論文(PMID: 20974107, 25358800, 25586301)ではDSM43866株を使用してATCC 31121株由来のgene nameを採用している混乱があるため、同様の可能性あり。 X-domainの結晶構造解析や相互作用の実験から、X-domainがcytochrome P450(oxy genesでコードされる)による架橋形成に関与することがわかった。OxyA-CはX-domainと相互作用するが、OxyEはしない。OxyAとOxyBによる架橋形成には、X-domainを含む基質を必要とする。 Related Reference ACC Q6ZZI7 NITE Teicp_00210 PmId PMID 15113000: Biosynthetic gene cluster of the glycopeptide antibiotic teicoplanin: characterization of two glycosyltransferases and the key acyltransferase. (Chem Biol. , 2004) PMID 20974107: Structural characterization of CYP165D3, a cytochrome P450 involved in phenolic coupling in teicoplanin biosynthesis. (Arch Biochem Biophys. , 2011) PMID 21445994: Crystal structure of a phenol-coupling P450 monooxygenase involved in teicoplanin biosynthesis. (Proteins. , 2011) Curator's comment: ATCC 31121株でのtcp ORF19とAA配列完全一
- tcp20 oxyB (Teicp2_00290, AJ605139 56063-57259, +): cytochrome P450. 1st cross-linking C-O-D ring; 3.3 modification reduction
  PMID 11386360: Teicoplanin biosynthesis genes in Actinoplanes teichomyceticus. (Antonie Van Leeuwenhoek. , 2000) PMID 14702401: Organization of the teicoplanin gene cluster in Actinoplanes teichomyceticus. (Microbiology. , 2004) PMID 25686610: X-domain of peptide synthetases recruits oxygenases crucial for glycopeptide biosynthesis. (Nature. , 2015) PMID 26549530: Sequential In Vitro Cyclization by Cytochrome P450 Enzymes of Glycopeptide Antibiotic Precursors Bearing the X-Domain from Nonribosomal Peptide Biosynthesis. (Angew Chem Int Ed Engl. , 2015) PMID 27213615: Regulation of the P450 Oxygenation Cascade Involved in Glycopeptide Antibiotic Biosynthesis. (J Am Chem Soc. , 2016) Curator's comment: [PMID: 11386360, 14702401] ATCC 31121株teicoplanin生合成gene clusterの同定論文。 tcp ORF20: OxyB, cross-linking aa 4-6 balhimycin生合成cluster gene(OxyB)と高い相同性があることから、AA4-6間の架橋形成が割り当てられている。 --- [PMID: 25686610](2015) SUPPLEMENTARY INFORMATION内のリストでATCC 31121株由来UniProt entryの記載があるが、同グループの他論文(PMID: 20974107, 25358800, 25586301)ではDSM43866株を使用してATCC 31121株由来のgene nameを採用している混乱があるため、同様の可能性あり。 X-domainの結晶構造解析や相互作用の実験から、X-domainがcytochrome P450(oxy genesでコードされる)による架橋形成に関与することがわかった。OxyA-CはX-domainと相互作用するが、OxyEはしない。OxyAとOxyBによる架橋形成には、X-domainを含む基質を必要とする。 --- [PMID: 26549530](2015) abstract + supporting information PMID: 25686610の続報。同様にsupporting informationでこのUniProt entryの記載あり。その他タンパクもATCC 31121株のentriesを採用している。 Related Reference ACC Q6ZZI6 NITE Teicp_00220 PmId PMID 15113000: Biosynthetic gene cluste
- tcp21 (Teicp2_00300, AJ605139 57554-59029, +): putative halogenase. 3.4 other modification
  PMID 11386360: Teicoplanin biosynthesis genes in Actinoplanes teichomyceticus. (Antonie Van Leeuwenhoek. , 2000) PMID 14702401: Organization of the teicoplanin gene cluster in Actinoplanes teichomyceticus. (Microbiology. , 2004) Curator's comment: ATCC 31121株teicoplanin生合成gene clusterの同定論文。 tcp ORF21: Halogenase 配列解析のみ。teicoplaninはposition 2のTyrと、position 6のBht残基でClを含む。1つのhalogenaseが両残基を修飾すると考えられている。 Related Reference ACC Q6ZZI5 NITE Teicp_00230 PmId PMID 15113000: Biosynthetic gene cluster of the glycopeptide antibiotic teicoplanin: characterization of two glycosyltransferases and the key acyltransferase. (Chem Biol. , 2004) Curator's comment: DoBISCUIT上ではN末位置変更の結果、ATCC 31121株でのtcp ORF21とAA配列完全一致。 --- DSM 43866株teicoplanin生合成gene clusterの同定論文。 tei orf8*: Halogenase 配列解析のみ。teicoplaninにはchlorinateされたAAが、position 2 (3-Cl-Tyr) and 6 (3-Cl-beta-Hty)の2つある。これらを形成するハロゲン化をOrf8*が触媒すると提唱されている。 ACC Q7WZ81 NITE A4092_00160 PmId PMID 12837387: The gene cluster for the biosynthesis of the glycopeptide antibiotic A40926 by nonomuraea species. (Chem Biol. , 2003) Curator's comment: BLAST id85% Nonomuraea sp. ATCC 39727_dbv10 Halogenase Nonomuraea species ATCC39727由来A40926生合成gene clusterの同定論文。 dbv ORF10: halogenase dbv ORFs 8-10を削除したmutantから新規化合物dechloromannosyl-A40926 aglyconeが分離されたので、ORF9の産物がglycosyltransferase、ORF10の産物がhalogenaseであると仮定されていた役割が確認された。この1つのhalogenaseがBhtとDpgの両方にCl原子を導入すると考えられている。 ACC O87676 NITE Balhi_00140 PmId PMID 11880037: Glycopeptide biosynthesis in Amycolatopsis medite
- tcp22 oxyC (Teicp2_00310, AJ605139 59137-60369, +): putative cytochrome P450. 4th cross-linking AB ring; 3.3 modification reduction
  PMID 11386360: Teicoplanin biosynthesis genes in Actinoplanes teichomyceticus. (Antonie Van Leeuwenhoek. , 2000) PMID 14702401: Organization of the teicoplanin gene cluster in Actinoplanes teichomyceticus. (Microbiology. , 2004) PMID 25686610: X-domain of peptide synthetases recruits oxygenases crucial for glycopeptide biosynthesis. (Nature. , 2015) PMID 27213615: Regulation of the P450 Oxygenation Cascade Involved in Glycopeptide Antibiotic Biosynthesis. (J Am Chem Soc. , 2016) Curator's comment: [PMID: 11386360, 14702401] ATCC 31121株teicoplanin生合成gene clusterの同定論文。 tcp ORF22: OxyC, cross-linking aa 5-7 balhimycin生合成cluster gene(OxyC)と高い相同性があることから、AA5-7間の架橋形成が割り当てられている。 --- [PMID: 25686610](2015) SUPPLEMENTARY INFORMATION内のリストでATCC 31121株由来UniProt entryの記載があるが、同グループの他論文(PMID: 20974107, 25358800, 25586301)ではDSM43866株を使用してATCC 31121株由来のgene nameを採用している混乱があるため、同様の可能性あり。 X-domainの結晶構造解析や相互作用の実験から、X-domainがcytochrome P450(oxy genesでコードされる)による架橋形成に関与することがわかった。OxyA-CはX-domainと相互作用するが、OxyEはしない。OxyAとOxyBによる架橋形成には、X-domainを含む基質を必要とする。 Related Reference ACC Q6ZZI4 NITE Teicp_00240 PmId PMID 15113000: Biosynthetic gene cluster of the glycopeptide antibiotic teicoplanin: characterization of two glycosyltransferases and the key acyltransferase. (Chem Biol. , 2004) Curator's comment: DoBISCUIT上ではN末位置変更の結果、ATCC 31121株でのtcp ORF22とAA配列完全一致。 --- [PMID: 15113000](2004) DSM 43866株teicoplanin生合成gene clusterの同定論文。 tei orf9*: P450 monooxygenase 遺伝子破壊実験がなされているbalhimycin生合成genesとの配列比較から、Orfs 5*, 7*, 
- tcp23 tgtfB (Teicp2_00320, AJ605139 60486-61712, +): glycosyltransferase UDP-N-acetyl-glucosamine transferase. Hpg4 N-acyl-glucosamine moiety; 2.3 modification addition of sugar moiety
  PMID 11386360: Teicoplanin biosynthesis genes in Actinoplanes teichomyceticus. (Antonie Van Leeuwenhoek. , 2000) PMID 14702401: Organization of the teicoplanin gene cluster in Actinoplanes teichomyceticus. (Microbiology. , 2004) PMID 17661468: Kinetic analysis of teicoplanin glycosyltransferases and acyltransferase reveal ordered tailoring of aglycone scaffold to reconstitute mature teicoplanin. (J Am Chem Soc. , 2007) Curator's comment: [PMID: 11386360](2000) balhimycin clusterのbgtfAを用いてteicoplanin gene clusterを同定。 --- [PMID: 14702401](2004) ATCC 31121株teicoplanin生合成gene clusterの同定論文。 tcp ORF23: Glycosyltransferase GtfB ORF23はaa4を特異的にglycosylateするGtfBsに最も関連する。 ORF23によってコードされるtGtfBを過剰発現したE. coli抽出物とHis6-tGtfBは、teicoplanin aglycone, UDP-N-acetyl-glucosamineと共にインキュベーションされ新しいピークをもたらした。このピークは、標準化合物4(aa6にUDP-N-acetyl-glucosamineが付加したaglycone)とretention timeは異なるが分子量は同じなので、おそらくaa4にUDP-N-acetyl-glucosamineが付加された化合物3だとしている。 teicoplanin aglyconeの代わりに、化合物4やvancomycin aglyconeを用いても産物は得られなかった。UDP-N-acetylgalactosamine, U/TDP-glucose, UDP-galactoseも基質とはならなかった。 --- [PMID: 17661468](2007) teicoplanin glycosyltransferases (tGtfA and tGtfB) と acyltransferase (tAtf) の詳細な動態特徴づけの報告。基質による活性の違いから反応の順番が確定している。 まずtGtfBが架橋済teicoplanin aglyconeのpositoin 4に、その次にtGtfAがposition 6にglycosylateする。acyltransferase tAtfはteicoplaninに繋がれた糖で働く。 Related Reference ACC Q6ZZI3 NITE Teicp_00250 PmId PMID 15113000: Biosynthetic gene cluster of the glycopeptide antibiotic teicoplanin: characterization of two glycosyltran
- tcp24 tatf (Teicp2_00330, AJ605139 61858-62829, +): N-acyltransferase. N-acyl-glucosamine moiety; 3.4 other modification; EC 2.3.1.-
  note: similar to hypothetical protein from A40926 gene cluster
  PMID 14702401: Organization of the teicoplanin gene cluster in Actinoplanes teichomyceticus. (Microbiology. , 2004) PMID 15664522: Tailoring of glycopeptide scaffolds by the acyltransferases from the teicoplanin and A-40,926 biosynthetic operons. (Chem Biol. , 2005) PMID 17661468: Kinetic analysis of teicoplanin glycosyltransferases and acyltransferase reveal ordered tailoring of aglycone scaffold to reconstitute mature teicoplanin. (J Am Chem Soc. , 2007) Curator's comment: [PMID: 14702401](2004) ATCC 31121株teicoplanin生合成gene clusterの同定論文。 tcp ORF24: Unknown ORF24はA40926生合成を担うdbv clusterにのみ一致するものがあることから、glucosamine残基のN-acylationを担う遺伝子の候補として挙げられている。配列解析のみ。 --- [PMID: 15664522](2005) teicoplanin Atf (tAtf) と A-40,926 Atf (aAtf) の動態と、それらのアシル鎖、グリコペプチド骨格、糖に対する基質特異性を調査している。上記ATCC 31121株cluster同定のグループから供給されたcosmid DNAを用い、両酵素をクローニング、E. coli発現、精製して使用している。 --- [PMID: 17661468](2007) teicoplanin glycosyltransferases (tGtfA and tGtfB) と acyltransferase (tAtf) の詳細な動態特徴づけの報告。基質による活性の違いから反応の順番が確定している。 まずtGtfBが架橋済teicoplanin aglyconeのpositoin 4に、その次にtGtfAがposition 6にglycosylateする。acyltransferase tAtfはteicoplaninに繋がれた糖で働く。 Related Reference ACC Q6ZZI2 NITE Teicp_00260 PmId PMID 15113000: Biosynthetic gene cluster of the glycopeptide antibiotic teicoplanin: characterization of two glycosyltransferases and the key acyltransferase. (Chem Biol. , 2004) PMID 25095906: Multiple complexes of long aliphatic N-acyltransferases lead to synthesis of 2,6-diacylated/2-acyl-substituted glycopeptide antibi
- tcp25 (Teicp2_00340, AJ605139 62973-64565, +): putative hydroxylase. Bht; 3.1 modification hydroxylation
  PMID 14702401: Organization of the teicoplanin gene cluster in Actinoplanes teichomyceticus. (Microbiology. , 2004) Curator's comment: ATCC 31121株teicoplanin生合成gene clusterの同定論文。 tcp ORF25: beta-Hydroxylase teicoplaninのheptapeptide骨格のposition 6にはbeta-hydroxytyrosine (Bht)が含まれる。Bhtの合成はおそらくtcp ORF25の産物であるputative non-haem iron dioxygenaseと関与する。このORFのhomologuesはdbv and sta clustersにはあるが、bal and cep clustersにはないので、グリコペプチドでもteicoplanin-typeとvancomycin-typeではBhtの合成ルートが異なると考えられる。配列解析のみ。 Related Reference ACC Q6ZZI1 NITE Teicp_00270 PmId PMID 15113000: Biosynthetic gene cluster of the glycopeptide antibiotic teicoplanin: characterization of two glycosyltransferases and the key acyltransferase. (Chem Biol. , 2004) Curator's comment: ATCC 31121株でのtcp ORF25とAA配列完全一致。 UniProt同一entry. --- DSM 43866株teicoplanin生合成gene clusterの同定論文。 tei orf12*: beta-hydroxylase Orf12*はnonhaem iron dioxygenasesの典型的なmotifsを含み、dbv and sta clustersにhomologを持つ。A40926生合成で提唱されているように、TyrのC3 positionをhydroxylateするかもしれない。配列解析のみ。配列解析のみ。 ACC Q7WZ63 NITE A4092_00340 PmId PMID 16499611: A derivative of the glycopeptide A40926 produced by inactivation of the beta-hydroxylase gene in Nonomuraea sp. ATCC39727. (FEMS Microbiol Lett. , 2006) Curator's comment: BLAST id86% Nonomuraea sp. ATCC 39727_dbv28 Putative beta-hydroxylase ORF28はputative hydroxylaseをコードする。ORF28のmutantはtyrosine部分でbeta-OH基を欠いているA40926のdesoxyderivativeを産生したので、ORF28がBht残基の形成に実際に関与することが実証された。また、このmutantに遊離Bhtを与えてもA40926産生は回復しないため、NRPS module 6の基質がBhtではなく遊離Ty